Category: D-isomer specific 2-hydroxyacid dehydrogenase
Organism: Homo sapiens
Source: UniProt family, family

Members (4):
1. CTBP1, CTBP2, GRHPR, PHGDH